L-isoleucine biosynthesis in Bacillus cereus (strain Q1)

Class: Amino-acid biosynthesis

Sub-pathway: L-isoleucine from 2-oxobutanoate
Step 3 of 4: Dihydroxy-acid dehydratase, gene ilvD (BCQ_1854), UniProt B9IX72, EC 4.2.1.9
  (2R)-2,3-dihydroxy-3-methylbutanoate => 3-methyl-2-oxobutanoate + H2O [RHEA:24809]
  (2R,3R)-2,3-dihydroxy-3-methylpentanoate => (S)-3-methyl-2-oxopentanoate + H2O [RHEA:27694]
  Cofactors: [2Fe-2S] cluster, Mg(2+)
  Function: Functions in the biosynthesis of branched-chain amino acids. Catalyzes the dehydration of (2R,3R)-2,3-dihydroxy-3-methylpentanoate (2,3-dihydroxy-3-methylvalerate) into 2-oxo-3-methylpentanoate (2-oxo-3-methylvalerate) and of (2R)-2,3-dihydroxy-3-methylbutanoate (2,3-dihydroxyisovalerate) into 2-oxo-3-methylbutanoate (2-oxoisovalerate), the penultimate precursor to L-isoleucine and L-valine, respectively.
  Evidence for the pathway: by sequence model
